A biosynthetic gene cluster
Organism: Bacillus velezensis FZB42 (NCBI taxon 326423)
Biosynthetic class: NRPS, Type I
Locus: CP000560.2, positions 2868415-2887865. Evidence linking the locus to the compound: Heterologous expression; Enzymatic assays
Annotation: completeness unknown, quality questionable.

Genes, in cluster order
- RBAM_027420 (ABS75100.1): AMP-binding protein. predicted role: biosynthetic, additional; domain order CAL_domain
- RBAM_027430 (ABS75101.2): winged helix-turn-helix transcriptional regulator. predicted role: regulatory
- RBAM_027440 (ABS75102.2): MBL fold metallo-hydrolase. predicted role: biosynthetic, additional; domain order PKS_KS(Trans-AT-KS) - PP-binding
- RBAM_027450 (ABS75103.1): non-ribosomal peptide synthetase. predicted role: biosynthetic; domain order PP-binding - Heterocyclization - AMP-binding - PCP - Heterocyclization - AMP-binding - PCP - Heterocyclization - AMP-binding - PCP
- RBAM_027460 (ABS75104.2): SagB/ThcOx family dehydrogenase. predicted role: biosynthetic, additional; domains PF00881
- RBAM_027470 (ABS75105.1): thioesterase. predicted role: biosynthetic, additional; domain order Thioesterase
- RBAM_027480 (ABS75106.1): MFS transporter. predicted role: transport

Assembly line
Modules named Unk have no recorded position, so they may be out of order or listed twice.
Module Unk01 on RBAM_027450 (NRPS type1): adenylation selecting cysteine [Sequence-based prediction; Structure-based inference]. inactive
Module Unk02 on RBAM_027450 (NRPS type1): adenylation selecting cysteine [Sequence-based prediction; Structure-based inference]. inactive
Module Unk03 on RBAM_027450 (NRPS type1): adenylation selecting cysteine [Sequence-based prediction; Structure-based inference]. inactive

References: PMID 17704766, doi:10.1021/acscatal.1c05131

This cluster makes Bacillothiazol A, Bacillothiazol B, Bacillothiazol C, Bacillothiazol D and 10 more (MIBiG BGC0002641).

Compounds
- Bacillothiazol A: C21H26N4O4S3, 494.1116 Da; SMILES CCC(C)CCCCC1=NC(C2=NC(C3=NC(C(N[C@@H](CO)C(O)=O)=O)=CS3)=CS2)=CS1; bioactivity: Enzyme inhibition; structure evidence: NMR [doi:10.1021/acscatal.1c05131]; Mass spectrometry [doi:10.1021/acscatal.1c05131]; Other (Heterologous expression) [doi:10.1021/acscatal.1c05131]
- Bacillothiazol B: C22H28N4O4S3, 508.1272 Da; SMILES CCC(C)CCCCC1=NC(C2=NC(C3=NC(C(N[C@@H]([C@@H](O)C)C(O)=O)=O)=CS3)=CS2)=CS1; bioactivity: Enzyme inhibition; structure evidence: NMR [doi:10.1021/acscatal.1c05131]; Mass spectrometry [doi:10.1021/acscatal.1c05131]; Other (Heterologous expression) [doi:10.1021/acscatal.1c05131]
- Bacillothiazol C: C22H28N4O4S3, 508.1272 Da; SMILES CC(C)CCCCCC1=NC(C2=NC(C3=NC(C(N[C@@H]([C@@H](O)C)C(O)=O)=O)=CS3)=CS2)=CS1; bioactivity: Enzyme inhibition; structure evidence: NMR [doi:10.1021/acscatal.1c05131]; Mass spectrometry [doi:10.1021/acscatal.1c05131]; Other (Heterologous expression) [doi:10.1021/acscatal.1c05131]
- Bacillothiazol D: C21H26N4O3S3, 478.1167 Da; SMILES CCC(C)CCCCC1=NC(C2=NC(C3=NC(C(N[C@@H](C)C(O)=O)=O)=CS3)=CS2)=CS1; bioactivity: Enzyme inhibition; structure evidence: NMR [doi:10.1021/acscatal.1c05131]; Mass spectrometry [doi:10.1021/acscatal.1c05131]; Other (Heterologous expression) [doi:10.1021/acscatal.1c05131]
- Bacillothiazol E: C18H21N3O2S3, 407.0795 Da; SMILES CCC(C)CCCCC1=NC(C2=NC(C3=NC(C(O)=O)=CS3)=CS2)=CS1; bioactivity: Enzyme inhibition; structure evidence: NMR [doi:10.1021/acscatal.1c05131]; Mass spectrometry [doi:10.1021/acscatal.1c05131]; Other (Heterologous expression) [doi:10.1021/acscatal.1c05131]
- Bacillothiazol F: C18H21N3O3S3, 423.0745 Da; SMILES CCC(C)[C@@H](O)CCCC1=NC(C2=NC(C3=NC(C(O)=O)=CS3)=CS2)=CS1; bioactivity: Enzyme inhibition; structure evidence: NMR [doi:10.1021/acscatal.1c05131]; Mass spectrometry [doi:10.1021/acscatal.1c05131]; Other (Heterologous expression) [doi:10.1021/acscatal.1c05131]
- Bacillothiazol G: C18H21N3O3S3, 423.0745 Da; SMILES CC(C)[C@@H](O)CCCCC1=NC(C2=NC(C3=NC(C(O)=O)=CS3)=CS2)=CS1; bioactivity: Enzyme inhibition; structure evidence: NMR [doi:10.1021/acscatal.1c05131]; Mass spectrometry [doi:10.1021/acscatal.1c05131]; Other (Heterologous expression) [doi:10.1021/acscatal.1c05131]
- Bacillothiazol H: C18H21N3O3S3, 423.0745 Da; SMILES C[C@@H](O)C(C)CCCCC1=NC(C2=NC(C3=NC(C(O)=O)=CS3)=CS2)=CS1; bioactivity: Enzyme inhibition; structure evidence: NMR [doi:10.1021/acscatal.1c05131]; Mass spectrometry [doi:10.1021/acscatal.1c05131]; Other (Heterologous expression) [doi:10.1021/acscatal.1c05131]
- Bacillothiazol I: C15H20N2O3S2, 340.0915 Da; SMILES O=C(O)C1=CSC(C2=CSC(CCCCC(C)[C@H](O)C)=N2)=N1; bioactivity: Enzyme inhibition; structure evidence: NMR [doi:10.1021/acscatal.1c05131]; Mass spectrometry [doi:10.1021/acscatal.1c05131]; Other (Heterologous expression) [doi:10.1021/acscatal.1c05131]
- Bacillothiazol J: C15H20N2O3S2, 340.0915 Da; SMILES O=C(O)C1=CSC(C2=CSC(CCCC[C@H](O)C(C)C)=N2)=N1; bioactivity: Enzyme inhibition; structure evidence: NMR [doi:10.1021/acscatal.1c05131]; Mass spectrometry [doi:10.1021/acscatal.1c05131]; Other (Heterologous expression) [doi:10.1021/acscatal.1c05131]
- Bacillothiazol K: C15H20N2O3S2, 340.0915 Da; SMILES O=C(O)C1=CSC(C2=CSC(CCCCC(O)(C)CC)=N2)=N1; bioactivity: Enzyme inhibition; structure evidence: NMR [doi:10.1021/acscatal.1c05131]; Mass spectrometry [doi:10.1021/acscatal.1c05131]; Other (Heterologous expression) [doi:10.1021/acscatal.1c05131]
- Bacillothiazol L: C15H20N2O3S2, 340.0915 Da; SMILES O=C(O)C1=CSC(C2=CSC(CCCCCC(C)(O)C)=N2)=N1; bioactivity: Enzyme inhibition; structure evidence: NMR [doi:10.1021/acscatal.1c05131]; Mass spectrometry [doi:10.1021/acscatal.1c05131]; Other (Heterologous expression) [doi:10.1021/acscatal.1c05131]
- Bacillothiazol M: C21H26N4O4S3, 494.1116 Da; SMILES CC(C)CCCCCC1=NC(C2=NC(C3=NC(C(N[C@@H](CO)C(O)=O)=O)=CS3)=CS2)=CS1; bioactivity: Enzyme inhibition; structure evidence: Mass spectrometry [doi:10.1021/acscatal.1c05131]; Other (Heterologous expression) [doi:10.1021/acscatal.1c05131]
- Bacillothiazol N: C21H26N4O3S3, 478.1167 Da; SMILES CC(C)CCCCCC1=NC(C2=NC(C3=NC(C(N[C@@H](C)C(O)=O)=O)=CS3)=CS2)=CS1; bioactivity: Enzyme inhibition; structure evidence: Mass spectrometry [doi:10.1021/acscatal.1c05131]; Other (Heterologous expression) [doi:10.1021/acscatal.1c05131]